PLA2G12B, phospholipase A2, group XIIB (Macaca mulatta)

Lipid-related gene in the LIPID MAPS Proteome Database (LMP014588). Gene ID 708031.

Alternate names: phospholipase A2, group XIIB;
Map Location: chromosome:9